# Unfolded protein response
KEGG network variation map nt06534, Homo sapiens
Category: Pathway view; Cellular process

[Members]
- PERK-ATF4 signaling pathway (N01009): EIF2AK3 -> EIF2S1 -> ATF4 => DDIT3
- Mutation-caused aberrant PSEN1 to PERK-ATF4 signaling pathway (N01010): PSEN1* -| EIF2AK3 -> EIF2S1 -> ATF4 => DDIT3
- Mutation-caused aberrant SNCA to PERK-ATF4 signaling pathway (N01035): SNCA* -| BIP -| EIF2AK3 -> EIF2S1 -> ATF4 => DDIT3
- Mutation-caused aberrant SOD1 to PERK-ATF4 signaling pathway (N01149): SOD1* -| BIP -| EIF2AK3 -> EIF2S1 -> ATF4 => DDIT3
- Scrapie conformation PrPSc to PERK-ATF4 signaling pathway (N01198): PRNP* -| BIP -| EIF2AK3 -> EIF2S1 -> ATF4 => DDIT3
- IRE1a-XBP1 signaling pathway (N01011): ERN1 -> XBP1 => DDIT3
- Mutation-caused aberrant PSEN1 to IRE1a-XBP1 signaling pathway (N01012): PSEN1* -| ERN1 -> XBP1
- Mutation-caused aberrant SNCA to IRE1a-XBP1 signaling pathway (N01034): SNCA* -| BIP -| ERN1 -> XBP1
- Mutation-caused aberrant SOD1 to IRE1a-XBP1 signaling pathway (N01148): SOD1* -| BIP -| ERN1 -> XBP1
- IRE1a-JNK signaling pathway (N01013): ERN1 -> TRAF2 -> MAP3K5 -> MAP2K7 -> JNK
- Mutation-caused aberrant Abeta to IRE1a-JNK signaling pathway (N01014): APP* -> Abeta -> MAP3K5 -> MAP2K7 -> JNK
- ATF6-mediated transcription (N01015): ATF6 => (DDIT3,XBP1,HSPA5)
- Mutation-caused aberrant PSEN1 to ATF6-mediated transcription (N01016): PSEN1* -| ATF6 => (DDIT3,XBP1)
- Mutation-inactivated VAPB to ATF6-mediated transcription (N01150): VAPB* -| ATF6
- Mutation-caused aberrant SNCA to ATF6-mediated transcription (N01033): SNCA* -| BIP -| ATF6 => DDIT3
- Mutation-caused aberrant SOD1 to ATF6-mediated transcription (N01147): SOD1* -| BIP -| ATF6 => DDIT3

[Cross-references]
- PATH: hsa04141
